Pathway: L-histidine biosynthesis
Organism: Francisella philomiragia subsp. philomiragia (strain ATCC 25017 / CCUG 19701 / FSC 153 / O#319-036)

Class: Amino-acid biosynthesis

Sub-pathway: L-histidine from 5-phospho-alpha-D-ribose 1-diphosphate
Step 4 of 9: 1-(5-phosphoribosyl)-5-[(5-phosphoribosylamino)methylideneamino] imidazole-4-carboxamide isomerase, gene hisA (Fphi_0064), UniProt B0TY42, EC 5.3.1.16
  1-(5-phospho-beta-D-ribosyl)-5-[(5-phospho-beta-D-ribosylamino)methylideneamino]imidazole-4-carboxamide = 5-[(5-phospho-1-deoxy-D-ribulos-1-ylimino)methylamino]-1-(5-phospho-beta-D-ribosyl)imidazole-4-carboxamide [RHEA:15469]
  Location: Cytoplasm
  Evidence for the pathway: by sequence model
Step 5 of 9: Imidazole glycerol phosphate synthase subunit HisF, gene hisF (Fphi_0063), UniProt B0TY41, EC 4.3.2.10
  5-[(5-phospho-1-deoxy-D-ribulos-1-ylimino)methylamino]-1-(5-phospho-beta-D-ribosyl)imidazole-4-carboxamide + L-glutamine = D-erythro-1-(imidazol-4-yl)glycerol 3-phosphate + 5-amino-1-(5-phospho-beta-D-ribosyl)imidazole-4-carboxamide + L-glutamate + H(+) [RHEA:24793]
  Location: Cytoplasm
  Function: IGPS catalyzes the conversion of PRFAR and glutamine to IGP, AICAR and glutamate. The HisF subunit catalyzes the cyclization activity that produces IGP and AICAR from PRFAR using the ammonia provided by the HisH subunit.
  Evidence for the pathway: by sequence model
Step 7 of 9: Histidinol-phosphate aminotransferase, gene hisC (Fphi_0067), UniProt B0TY45, EC 2.6.1.9
  L-histidinol phosphate + 2-oxoglutarate = 3-(imidazol-4-yl)-2-oxopropyl phosphate + L-glutamate [RHEA:23744]
  Cofactors: pyridoxal 5'-phosphate
  Evidence for the pathway: by sequence model
